# Rab family, other
KEGG ortholog K07976
Symbol: RAB

Functional classification:
* KEGG Orthology (KO) > Brite Hierarchies > Protein families: signaling and cellular processes > GTP-binding proteins
* GTP-binding proteins > Small (monomeric) G-proteins > Rab Family > Others

Genes in model organisms:
* Drosophila melanogaster (fruit fly): CG15399, RabX4
* Caenorhabditis elegans (nematode): rabr-1
* Saccharomyces cerevisiae (budding yeast): YPT10, YPT53
* Arabidopsis thaliana (thale cress): RABA1i, RABG3E, RABA6a, RABA5d, ArRABA1h, ARA4, RABA5b, RABC2b, RABA1g, SGP2, RABH1c, RABG1, SGP1, RABH1a
* Oryza sativa japonica (Japanese rice): 4326321, 4343414, 4346088

References:
* Louvet O et al. Characterization of the ORF YBR264c in Saccharomyces cerevisiae, which encodes a new yeast Ypt that is degraded by a proteasome-dependent mechanism. Mol Gen Genet 261:589-600 (1999) doi:10.1007/s004380050001
